# hsa-miR-664a-3p

Organism: Homo sapiens
Source: DIANA-TarBase

Experimentally supported targets (140):
- ADCY7 (adenylate cyclase 7)
- ADGB (androglobin)
- AKAP9 (A-kinase anchoring protein 9)
- AKIRIN1 (akirin 1)
- ANO6 (anoctamin 6)
- ANP32A (acidic nuclear phosphoprotein 32 family member A)
- AP3B1 (adaptor related protein complex 3 subunit beta 1)
- ARID4A (AT-rich interaction domain 4A)
- ARL1 (ARF like GTPase 1)
- ASAP2 (ArfGAP with SH3 domain, ankyrin repeat and PH domain 2)
- ATP2C1 (ATPase secretory pathway Ca2+ transporting 1)
- AUP1 (AUP1 lipid droplet regulating VLDL assembly factor)
- BAZ2B (bromodomain adjacent to zinc finger domain 2B)
- BLOC1S2 (biogenesis of lysosomal organelles complex 1 subunit 2)
- BRI3BP (BRI3 binding protein)
- CASP7 (caspase 7)
- CCDC50 (coiled-coil domain containing 50)
- CCDC88A (coiled-coil and HOOK domain protein 88A)
- CD2AP (CD2 associated protein)
- CEP295 (centrosomal protein 295)
- CEP95 (centrosomal protein 95)
- CERK (ceramide kinase)
- CHD3 (chromodomain helicase DNA binding protein 3)
- CLTC (clathrin heavy chain)
- COG3 (component of oligomeric golgi complex 3)
- COPB1 (coat protein complex I subunit beta 1)
- COX6C (cytochrome c oxidase subunit 6C)
- CPEB4 (cytoplasmic polyadenylation element binding protein 4)
- CREB3L2 (cAMP responsive element binding protein 3 like 2)
- CRK (CRK proto-oncogene, adaptor protein)
- CXCL8 (C-X-C motif chemokine ligand 8)
- CYTIP (cytohesin 1 interacting protein)
- DENND2A (DENN domain containing 2A)
- DENND4C (DENN domain containing 4C)
- DHFR2 (dihydrofolate reductase 2)
- DHX15 (DEAH-box helicase 15)
- DHX9 (DExH-box helicase 9)
- DISP1 (dispatched RND transporter family member 1)
- DST (dystonin)
- DYNLT1 (dynein light chain Tctex-type 1)
- DYNLT3 (dynein light chain Tctex-type 3)
- ECT2 (epithelial cell transforming 2)
- EIF4G2 (eukaryotic translation initiation factor 4 gamma 2)
- EPM2AIP1 (EPM2A interacting protein 1)
- EPS15 (epidermal growth factor receptor pathway substrate 15)
- EXTL3 (exostosin like glycosyltransferase 3)
- FH (fumarate hydratase)
- FNIP2 (folliculin interacting protein 2)
- HSPA4L (heat shock protein family A (Hsp70) member 4 like)
- HSPH1 (heat shock protein family H (Hsp110) member 1)
- INO80D (INO80 complex subunit D)
- IPO7 (importin 7)
- IRF8 (interferon regulatory factor 8)
- ITGB8 (integrin subunit beta 8)
- KIF13A (kinesin family member 13A)
- KLF6 (KLF transcription factor 6)
- KLHL41 (kelch like family member 41)
- KMT2C (lysine methyltransferase 2C)
- LCORL (ligand dependent nuclear receptor corepressor like)
- LUC7L3 (LUC7 like 3 pre-mRNA splicing factor)
- MAML3 (mastermind like transcriptional coactivator 3)
- MAN1A1 (mannosidase alpha class 1A member 1)
- MAP4K5 (mitogen-activated protein kinase kinase kinase kinase 5)
- MARCKS (myristoylated alanine rich protein kinase C substrate)
- MDM2 (MDM2 proto-oncogene)
- MEF2A (myocyte enhancer factor 2A)
- MMD (monocyte to macrophage differentiation associated)
- MPRIP (myosin phosphatase Rho interacting protein)
- MRPL15 (mitochondrial ribosomal protein L15)
- MTERF1 (mitochondrial transcription termination factor 1)
- NAPG (NSF attachment protein gamma)
- NCOA7 (nuclear receptor coactivator 7)
- NDUFAF4 (NADH:ubiquinone oxidoreductase complex assembly factor 4)
- NHLRC2 (NHL repeat containing 2)
- NLN (neurolysin)
- OAS2 (2'-5'-oligoadenylate synthetase 2)
- PANK3 (pantothenate kinase 3)
- PDE4B (phosphodiesterase 4B)
- PEG3 (paternally expressed 3)
- PIK3C3 (phosphatidylinositol 3-kinase catalytic subunit type 3)
- PLOD2 (procollagen-lysine,2-oxoglutarate 5-dioxygenase 2)
- POLR2B (RNA polymerase II subunit B)
- PPAN-P2RY11 (PPAN-P2RY11 readthrough)
- PPCS (phosphopantothenoylcysteine synthetase)
- PPP1CB (protein phosphatase 1 catalytic subunit beta)
- PTPN12 (protein tyrosine phosphatase non-receptor type 12)
- RAB3B (RAB3B, member RAS oncogene family)
- RAD51C (RAD51 paralog C)
- RALGPS2 (Ral GEF with PH domain and SH3 binding motif 2)
- RB1CC1 (RB1 inducible coiled-coil 1)
- RC3H1 (ring finger and CCCH-type domains 1)
- RELT (RELT TNF receptor)
- RIMS2 (regulating synaptic membrane exocytosis 2)
- RO60 (Ro60, Y RNA binding protein)
- RP11-210M15.2
- RSF1 (remodeling and spacing factor 1)
- RUNX1 (RUNX family transcription factor 1)
- S100A11 (S100 calcium binding protein A11)
- SACK1F (scaffolding CK1 anchoring protein F)
- SDC4 (syndecan 4)
- SEC11A (SEC11 homolog A, signal peptidase complex subunit)
- SERINC1 (serine incorporator 1)
- SERP1 (stress associated endoplasmic reticulum protein 1)
- SERPINB9 (serpin family B member 9)
- SLC22A15 (solute carrier family 22 member 15)
- SLC25A13 (solute carrier family 25 member 13)
- SLC30A5 (solute carrier family 30 member 5)
- SLK (STE20 like kinase)
- SMARCA5 (SNF2 related chromatin remodeling ATPase 5)
- SMC6 (structural maintenance of chromosomes 6)
- SMIM14 (small integral membrane protein 14)
- SNRNP35 (small nuclear ribonucleoprotein U11/U12 subunit 35)
- SPAG9 (sperm associated antigen 9)
- SPOPL (speckle type BTB/POZ protein like)
- SQLE (squalene epoxidase)
- SRRM2 (serine/arginine repetitive matrix 2)
- ST7-OT4 (ST7 overlapping transcript 4)
- STAT1 (signal transducer and activator of transcription 1)
- TET2 (tet methylcytosine dioxygenase 2)
- TEX30 (testis expressed 30)
- TIPRL (TOR signaling pathway regulator)
- TM9SF3 (transmembrane 9 superfamily member 3)
- TMEM131L (transmembrane 131 like)
- TNRC6C (trinucleotide repeat containing adaptor 6C)
- TRIM21 (tripartite motif containing 21)
- TTC14 (tetratricopeptide repeat domain 14)
- TTC21B (tetratricopeptide repeat domain 21B)
- UGGT1 (UDP-glucose glycoprotein glucosyltransferase 1)
- USP16 (ubiquitin specific peptidase 16)
- USP45 (ubiquitin specific peptidase 45)
- VPS13D (vacuolar protein sorting 13 homolog D)
- XPO1 (exportin 1)
- XRN1 (5'-3' exoribonuclease 1)
- ZBTB37 (zinc finger and BTB domain containing 37)
- ZBTB41 (zinc finger and BTB domain containing 41)
- ZBTB44 (zinc finger and BTB domain containing 44)
- ZC3HAV1 (zinc finger CCCH-type containing, antiviral 1)
- ZNF581 (zinc finger protein 581)
- ZNF638 (zinc finger protein 638)
- ZYG11B (zyg-11 family member B, cell cycle regulator)
